Organism: Bacillus subtilis (strain 168)

Sub-pathway: L-asparagine from L-aspartate (L-Gln route)
Step 1 of 1: Asparagine synthetase [glutamine-hydrolyzing] 1, gene asnB (BSU30540), UniProt P54420, EC 6.3.5.4
  L-aspartate + L-glutamine + ATP + H2O = L-asparagine + L-glutamate + AMP + diphosphate + H(+) [RHEA:12228]
Step 1 of 1: Asparagine synthetase [glutamine-hydrolyzing] 2, gene asnH (BSU39920), UniProt P42113, EC 6.3.5.4
  L-aspartate + L-glutamine + ATP + H2O = L-asparagine + L-glutamate + AMP + diphosphate + H(+) [RHEA:12228]
Step 1 of 1: Asparagine synthetase [glutamine-hydrolyzing] 3, gene asnO (BSU10790), UniProt O05272, EC 6.3.5.4
  L-aspartate + L-glutamine + ATP + H2O = L-asparagine + L-glutamate + AMP + diphosphate + H(+) [RHEA:12228]

Pathway: L-asparagine biosynthesis (amino-acid biosynthesis) in Bacillus subtilis (strain 168).
